# trans-Oct-2-enoyl-CoA
KEGG compound C05276
Also called: (2E)-Octenoyl-CoA

Properties:
* Formula: C29H48N7O17P3S
* Exact mass: 891.2040
* Mol weight: 891.72

Reactions:
* Octanoyl-CoA + NADP+ <=> trans-Oct-2-enoyl-CoA + NADPH + H+ (R03776, EC 1.3.1.38, 1.3.1.8)
* Octanoyl-CoA + FAD <=> trans-Oct-2-enoyl-CoA + FADH2 (R03777, EC 1.3.3.6, 1.3.8.7)
* (S)-3-Hydroxyoctanoyl-CoA <=> trans-Oct-2-enoyl-CoA + H2O (R04746, EC 4.2.1.17, 4.2.1.74)

Pathways:
* Fatty acid elongation (map00062)
* Fatty acid degradation (map00071)
* Metabolic pathways (map01100)
* Fatty acid metabolism (map01212)

Modules:
* Fatty acid elongation in mitochondria (M00085)
* beta-Oxidation (M00087)

Classification:
* Lipids > FA  Fatty acyls > FA07 Fatty esters > FA0705 Fatty acyl CoAs

Cross-references:
* PubChem: 7663
* ChEBI: 27537
* LIPIDMAPS: LMFA07050394
* J-GLOBAL: J2.755.239K
